4-hydroxyphenyl 4-isopropoxyphenylsulfone
Phalacrocorax auritus, Comparative Toxicogenomics Database, MeSH C000613560

4-hydroxyphenyl 4-isopropoxyphenylsulfone results in decreased expression of mRNA:
- FRZB, LBFABP, LIPC, POLK, TTR (PMID 33465250)
